Candidate Homo sapiens genes, from OCR of the figure and alias matching: TEC, FYN

Caption: Proposed signaling pathway of the purinergic receptor: regulation of cardiac autonomic activity. Activation of the G protein–coupled P2 purinergic receptor leads to dissociation of α and βγ subunits. α activates Fyn, whereas βγ stimulates PI3Kγ. Tec is then transphosphorylated by Fyn. This leads to phosphorylation and membrane translocation of PLCγ. PIP3, the product of PI3K, facilitates the anchor of both Tec and PLCγ. The latter is fully activated, generating IP3, which regulates the autonomic activity of the cardiomyocyte.
Paper: A Specific Role of Phosphatidylinositol 3–Kinase γ. Claire Bony, et al. J Cell Biol. 2001 Feb 19;152(4):717-728. PMC2195768, F6
Pathway figure: Proposed signaling pathway of the purinergic receptor: regulation of cardiac autonomic activity
